7-dehydrodesmosterol + NADPH + H(+) = desmosterol + NADP(+)
Rhea reaction RHEA:46740

Left side:
- 7-dehydrodesmosterol: CHEBI:27910; formula C27H42O, charge 0; SMILES CC(C)=CCC[C@@H](C)[C@H]1CC[C@H]2C3=CC=C4C[C@@H](O)CC[C@]4(C)[C@H]3CC[C@]12C
- NADPH [NADPH(4−)]: CHEBI:57783; formula C21H26N7O17P3, charge -4; SMILES NC(=O)C1=CN([C@@H]2O[C@H](COP(=O)([O-])OP(=O)([O-])OC[C@H]3O[C@@H](n4cnc5c(N)ncnc54)[C@H](OP(=O)([O-])[O-])[C@@H]3O)[C@@H](O)[C@H]2O)C=CC1
- H(+) [hydron]: CHEBI:15378; formula H, charge 1; SMILES [H+]
Right side:
- desmosterol: CHEBI:17737; formula C27H44O, charge 0; SMILES CC(C)=CCC[C@@H](C)[C@H]1CC[C@H]2[C@@H]3CC=C4C[C@@H](O)CC[C@]4(C)[C@H]3CC[C@]12C
- NADP(+) [NADP(3−)]: CHEBI:58349; formula C21H25N7O17P3, charge -3; SMILES NC(=O)c1ccc[n+]([C@@H]2O[C@H](COP(=O)([O-])OP(=O)([O-])OC[C@H]3O[C@@H](n4cnc5c(N)ncnc54)[C@H](OP(=O)([O-])[O-])[C@@H]3O)[C@@H](O)[C@H]2O)c1
Reaction SMILES (left to right): [H][C@@]12CC[C@]([H])([C@H](C)CCC=C(C)C)[C@@]1(C)CC[C@@]1([H])/C2=C\C=C2\C[C@@H](O)CC[C@@]21C.NC(=O)C1=CN([C@@H]2O[C@H](COP(=O)([O-])OP(=O)([O-])OC[C@H]3O[C@@H](N4C=NC5=C4N=CN=C5N)[C@H](OP(=O)([O-])[O-])[C@@H]3O)[C@@H](O)[C@H]2O)C=CC1.[H+]>>[H][C@@]12C/C=C3/C[C@@H](O)CC[C@]3(C)[C@@]1([H])CC[C@@]1(C)[C@@]2([H])CC[C@]1([H])[C@H](C)CCC=C(C)C.NC(=O)C1=CC=C[N+]([C@@H]2O[C@H](COP(=O)([O-])OP(=O)([O-])OC[C@H]3O[C@@H](N4C=NC5=C4N=CN=C5N)[C@H](OP(=O)([O-])[O-])[C@@H]3O)[C@@H](O)[C@H]2O)=C1
Status: approved, chemically balanced.
Cross-references: Reactome R-HSA-196402.4

Enzymes curated in Swiss-Prot (7 proteins, 7 organisms):
- Mus musculus (Mouse): Dhcr7, 7-dehydrocholesterol reductase (O88455; physiological direction left-to-right; experimental; PMID:11230174)
- Bos taurus (Bovine): DHCR7, 7-dehydrocholesterol reductase (Q5E9J5; physiological direction left-to-right; by similarity)
- Danio rerio (Zebrafish) (Brachydanio rerio): dhcr7, 7-dehydrocholesterol reductase (Q7SXF1; physiological direction left-to-right; by similarity)
- Homo sapiens (Human): DHCR7, 7-dehydrocholesterol reductase (Q9UBM7; physiological direction left-to-right; by similarity)
- Rattus norvegicus (Rat): Dhcr7, 7-dehydrocholesterol reductase (Q9Z2Z8; physiological direction left-to-right; by similarity)
- Xenopus laevis (African clawed frog): dhcr7, 7-dehydrocholesterol reductase (Q7ZXH1; physiological direction left-to-right; by similarity)
- Xenopus tropicalis (Western clawed frog) (Silurana tropicalis): dhcr7, 7-dehydrocholesterol reductase (Q6P4M0; physiological direction left-to-right; by similarity)

Literature: PMID:23583456, PMID:26114596, PMID:11230174
